MNXR158350: Long-Chain-Fatty-Acid Coenzyme A Ligase

Reaction: (11Z,14Z)-eicosadienoate (MNXM1106188) + ATP (MNXM3) + CoA (MNXM727276) = diphosphate (MNXM11) + (11Z,14Z)-eicosadienoyl-CoA (MNXM1371294) + AMP (MNXM728294)
Mass and charge balanced.
Compounds:
- (11Z,14Z)-eicosadienoate (MNXM1106188; chebi:77220), C20H35O2, charge -1, SMILES CCCCC/C=C\C/C=C\CCCCCCCCCC(=O)[O-]
- ATP (MNXM3; chebi:30616), C10H12N5O13P3, charge -4, SMILES NC1=NC=NC2=C1N=CN2[C@@H]1O[C@H](COP(=O)([O-])OP(=O)([O-])OP(=O)([O-])[O-])[C@@H](O)[C@H]1O
- CoA (MNXM727276; chebi:57287), C21H32N7O16P3S, charge -4, SMILES CC(C)(COP(=O)([O-])OP(=O)([O-])OC[C@H]1O[C@@H](N2C=NC3=C2N=CN=C3N)[C@H](O)[C@@H]1OP(=O)([O-])[O-])[C@@H](O)C(=O)NCCC(=O)NCCS
- diphosphate (MNXM11; chebi:33019), HO7P2, charge -3, SMILES [H]OP(=O)([O-])OP(=O)([O-])[O-]
- (11Z,14Z)-eicosadienoyl-CoA (MNXM1371294; chebi:76410), C41H66N7O17P3S, charge -4, SMILES CCCCC/C=C\C/C=C\CCCCCCCCCC(=O)SCCNC(=O)CCNC(=O)[C@H](O)C(C)(C)COP(=O)([O-])OP(=O)([O-])OC[C@H]1O[C@@H](N2C=NC3=C2N=CN=C3N)[C@H](O)[C@@H]1OP(=O)([O-])[O-]
- AMP (MNXM728294; chebi:456215), C10H12N5O7P, charge -2, SMILES NC1=NC=NC2=C1N=CN2[C@@H]1O[C@H](COP(=O)([O-])[O-])[C@@H](O)[C@H]1O

The same reaction in each source database:
- BiGG HMR_0429 (Long-Chain-Fatty-Acid Coenzyme A Ligase): AMP C10H12N5O7P + Diphosphate + Cis,cis-11,14-eicosadienoyl-CoA = ATP C10H12N5O13P3 + Coenzyme A + 11Z,14Z-Eicosadienoic Acid
- BiGG HMR_3002 (Long-Chain-Fatty-Acid Coenzyme A Ligase): AMP C10H12N5O7P + Diphosphate + Cis,cis-11,14-eicosadienoyl-CoA = Coenzyme A + ATP C10H12N5O13P3 + 11Z,14Z-Eicosadienoic Acid
